Text mining of the figure suggests these Homo sapiens genes: IFNG, IL16, PELI1, P2RY12, P2RY13

Caption: Microglia damage to neurons after encephalitis leads to neurological complications in survivors. Activated microglia are highly phagocytic and express many components of the complement pathway. Aggregation of complement components on neurons is sensed by complement receptor 3 (CR3), which is expressed by microglia. This activation leads to phagocytosis and synaptic stripping of neurons. Interferon gamma receptor (IFNgR) signaling in microglia regulates neuronal synaptic stripping upon the induction of viral encephalitis. The role of purinergic receptors, Peli1 and other cytokines in synaptic stripping is not known
Paper: The roles of microglia in viral encephalitis: from sensome to therapeutic targeting. Chintan Chhatbar, et al. Cell Mol Immunol. 2021 Jan 12 :1-9. PMC7802409, F3
Pathway figure: Microglia damage to neurons after encephalitis leads to neurological complications in survivors
